NDUFS1
Organism: Homo sapiens

Complexes listed under this subunit:
- HT_DM_Cluster82: TGM5, NDUFS2, TGM6, F13A1, EPB42, NDUFV2, TGM2, TGM1, NDUFS1, TGM4, TGM3, DNAJC30, TGM7 [Compleat; PMID 22036573]
- Respiratory chain complex I (incomplete intermediate), mitochondrial: NDUFS4, NDUFS7, NDUFS2, NDUFS6, NDUFB8, NDUFA10, NDUFV2, NDUFS1, NDUFV1, NDUFV3, NDUFA9 [CORUM, Compleat; PMID 17438127]
- Respiratory chain complex I (lambda subunit) mitochondrial: NDUFS8, NDUFS4, NDUFA2, NDUFS7, NDUFS2, NDUFS6, NDUFS3, NDUFA7, NDUFV2, NDUFS1, NDUFV1, NDUFV3, NDUFA5, NDUFA11, NDUFA13, NDUFA12 [CORUM, Compleat; PMID 15317750]